Protoporphyrin-IX biosynthesis in Nicotiana tabacum (Common tobacco)

Class: Porphyrin-containing compound metabolism

Sub-pathway: 5-aminolevulinate from L-glutamyl-tRNA(Glu)
Step 2 of 2: Glutamate-1-semialdehyde 2,1-aminomutase, chloroplastic, gene GSA, UniProt P31593, EC 5.4.3.8
  (S)-4-amino-5-oxopentanoate = 5-aminolevulinate [RHEA:14265]
  Cofactors: pyridoxal 5'-phosphate
  Location: Plastid, chloroplast

Sub-pathway: coproporphyrinogen-III from 5-aminolevulinate
Step 4 of 4: Uroporphyrinogen decarboxylase, chloroplastic, gene DCUP, UniProt Q42967, EC 4.1.1.37
  uroporphyrinogen III + 4 H(+) = coproporphyrinogen III + 4 CO2 [RHEA:19865]
  Location: Plastid, chloroplast
  Function: Catalyzes the decarboxylation of four acetate groups of uroporphyrinogen-III to yield coproporphyrinogen-III.

Sub-pathway: protoporphyrinogen-IX from coproporphyrinogen-III (O2 route)
Step 1 of 1: Oxygen-dependent coproporphyrinogen-III oxidase, chloroplastic, gene CPX, UniProt Q42946, EC 1.3.3.3
  coproporphyrinogen III + O2 + 2 H(+) = protoporphyrinogen IX + 2 CO2 + 2 H2O [RHEA:18257]
  Location: Plastid, chloroplast

Sub-pathway: protoporphyrin-IX from protoporphyrinogen-IX
Step 1 of 1: Protoporphyrinogen oxidase, chloroplastic, gene PPXI, UniProt O24163, EC 1.3.3.4
  protoporphyrinogen IX + 3 O2 = protoporphyrin IX + 3 H2O2 [RHEA:25576]
  Cofactors: FAD
  Location: Plastid, chloroplast
  Function: Catalyzes the 6-electron oxidation of protoporphyrinogen-IX to form protoporphyrin-IX.
Step 1 of 1: Protoporphyrinogen oxidase, mitochondrial, gene PPXII, UniProt O24164, EC 1.3.3.4
  protoporphyrinogen IX + 3 O2 = protoporphyrin IX + 3 H2O2 [RHEA:25576]
  Cofactors: FAD
  Regulation: Inhibited by the herbicide acifluorfen.
  Location: Mitochondrion
  Function: Catalyzes the 6-electron oxidation of protoporphyrinogen-IX to form protoporphyrin-IX.
  Function: Provides precursor for the mitochondrial and plastidic heme synthesis and the predominant chlorophyll synthesis in plastids.
